Recon3D flux-consistent model: D-alanine metabolism
Organism: Homo sapiens
3 reactions and 3 genes.

reaction | equation | compartment | EC | gene rule | PMID
DALAxt: D-Alanine Transport to Perixosome | D-Alanine [cytosol] → D-Alanine [peroxisome] | several | - | - | -
DALAOXx: D-Alanine Oxidase, Peroxisomal | Oxygen + H2O + D-Alanine → Hydrogen Peroxide + Pyruvate + Ammonium | peroxisome | 1.4.3.3 | DAO | 9153402
PYRt2p: Pyruvate Peroxisomal Transport via Proton Symport | H+ [cytosol] + Pyruvate [cytosol] ⇌ H+ [peroxisome] + Pyruvate [peroxisome] | several | - | SLC16A1 or SLC16A7 | 12705896, 12739169, 9786900